Disease: Atrichia with papular lesions
KEGG disease H00780
Category: Skin disease

Atrichia with papular lesions is a rare disease characterized by early onset irreversible alopecia and papular lesions of keratin-filled cysts over the extensor areas of the body. It is caused by mutations in hairless gene, whose defects brings about complete hair loss in mice. It is inherited in autosomal recessive manner.

## Genes
- HR (HR lysine demethylase and nuclear receptor corepressor)

## Classification
- Human diseases in ICD-11 classification > 14 Diseases of the skin > Genetic or developmental disorders affecting the skin > EC21  Genetic defects of hair or hair growth

## Cross-references
- ICD-11: EC21.2
- MeSH: C565924
- OMIM: 209500

## References
- Yip L et al. Atrichia with papular lesions: a report of three novel human hairless gene mutations and a revision of diagnostic criteria. Acta Derm Venereol 88:346-9 (2008) doi:10.2340/00015555-0466
- Azeem Z et al. Congenital atrichia with papular lesions resulting from novel mutations in human hairless gene in four consanguineous families. J Dermatol 38:755-60 (2011) doi:10.1111/j.1346-8138.2010.01151.x
- Lee D et al. Detection of a novel missense mutations in atrichia with papular lesions. Ann Dermatol 23:132-7 (2011) doi:10.5021/ad.2011.23.2.132
- Wang J et al. Interactions of the vitamin D receptor with the corepressor hairless: analysis of hairless mutants in atrichia with papular lesions. J Biol Chem 282:25231-9 (2007) doi:10.1074/jbc.M702939200
